(15Z)-tetracos-15-enal (cpd24261) in ModelSEED biochemistry

formula C24H46O, charge 0, mass 350.0; SMILES CCCCCCCC/C=C\CCCCCCCCCCCCCC=O; InChIKey FOJRCTPWZIJOIP-KTKRTIGZSA-N

Synonyms: (Z)-15 tetracosenal

MetaCyc CPD-14267

Formed in:
- NADP + 1-tetracosanol <=> NADPH + 3 H+ + (15Z)-tetracos-15-enal (rxn36010, EC 1.1.1.71)
- NAD + 1-tetracosanol <=> NADH + 3 H+ + (15Z)-tetracos-15-enal (rxn36011, EC 1.1.1.71)
Consumed in:
- NADPH + O2 + H+ + (15Z)-tetracos-15-enal => H2O + NADP + CO2 + (9Z)-tricos-9-ene (rxn23546, EC 4.1.99.-)
- NAD + CoA + (15Z)-tetracos-15-enal <=> NADH + H+ + Nervonoyl-CoA (rxn23548, EC 1.2.1.-)
- H2O + NADP + (15Z)-tetracos-15-enal => NADPH + 2 H+ + Nervonic acid (rxn36487, EC 1.2.1.5)
- H2O + NAD + (15Z)-tetracos-15-enal => NADH + 2 H+ + Nervonic acid (rxn36488, EC 1.2.1.5)
- H2O + NADP + (15Z)-tetracos-15-enal => NADPH + tetracosanoate (rxn36489, EC 1.2.1.5)
- H2O + NAD + (15Z)-tetracos-15-enal => NADH + tetracosanoate (rxn36490, EC 1.2.1.5)
- O2 + Reduced flavin + (15Z)-tetracos-15-enal <=> H2O + CO2 + H+ + Flavin + (9Z)-tricos-9-ene (rxn45304)